Curated chemical-gene interactions, Comparative Toxicogenomics Database
Organism: Homo sapiens

Effects on cell and tissue processes:
- the compound results in decreased glutathione biosynthetic process, in HT29 Cells (PMID 27178040)
- the compound results in increased glutathione metabolic process, in Hep G2 Cells (PMID 30244016)
- [the compound results in increased glutathione metabolic process] which results in decreased abundance of Glutathione, in Hep G2 Cells (PMID 30244016)
- [the compound results in increased glutathione metabolic process] which results in decreased abundance of Glutathione Disulfide, in Hep G2 Cells (PMID 30244016)

Compound: 2-vinylpyridine (MeSH C030953)
